An enzyme

Reactions in KEGG:
  Acyl-carrier protein + 7 Malonyl-CoA <=> 7 CoA + 6-Hydroxymusizin-2-carbonyl-[acyl-carrier protein] + 7 CO2 + 2 H2O (R13617)

The enzyme described above: 6-hydroxymusizin-2-carbonyl-[acyl-carrier protein] synthase
EC 2.3.1.335
Also called: CrPKS1; CrPKS2; CrPKS3; CoPKS4

Orthologs:
  6-hydroxymusizin-2-carbonyl-[acyl-carrier protein] synthase (SPOP, K28741)
  6-hydroxymusizin-2-carbonyl-ACP/atrochrysone-2-carbonyl-ACP synthase/thioesterase (CoPKS, CrPKS, K28740)
